DNA damage-inducible transcript 3 protein (gene DDIT3, UniProt P35638, HMDBP14618); also called DDIT-3, C/EBP zeta, C/EBP-homologous protein, C/EBP-homologous protein 10, CCAAT/enhancer-binding protein homologous protein, Growth arrest and DNA damage-inducible protein GADD153, CHOP, CHOP-10

Organism: Homo sapiens
Specific function: Multifunctional transcription factor in endoplasmic reticulum (ER) stress response (PubMed:15322075, PubMed:15775988, PubMed:19672300). Plays an essential role in the response to a wide variety of cell stresses and induces cell cycle arrest and apoptosis in response to ER stress (PubMed:15322075, PubMed:15775988). Plays a dual role both as an inhibitor of CCAAT/enhancer-binding protein (C/EBP) function and as an activator of other genes (By similarity). Acts as a dominant-negative regulator of C/EBP-induced transcription: dimerizes with members of the C/EBP family, impairs their association with C/EBP binding sites in the promoter regions, and inhibits the expression of C/EBP regulated genes (By similarity). Positively regulates the transcription of TRIB3, IL6, IL8, IL23, TNFRSF10B/DR5, PPP1R15A/GADD34, BBC3/PUMA, BCL2L11/BIM and ERO1L (PubMed:15775988, PubMed:17709599, PubMed:22761832, PubMed:20876114). Negatively regulates; expression of BCL2 and MYOD1, ATF4-dependent transcriptional activation of asparagine synthetase (ASNS), CEBPA-dependent transcriptional activation of hepcidin (HAMP) and CEBPB-mediated expression of peroxisome proliferator-activated receptor gamma (PPARG) (PubMed:18940792, PubMed:19672300, PubMed:20829347). Together with ATF4, mediates ER-mediated cell death by promoting expression of genes involved in cellular amino acid metabolic processes, mRNA translation and the unfolded protein response (UPR) in response to ER stress (By similarity). Inhibits the canonical Wnt signaling pathway by binding to TCF7L2/TCF4, impairing its DNA-binding properties and repressing its transcriptional activity (PubMed:16434966). Plays a regulatory role in the inflammatory response through the induction of caspase-11 (CASP4/CASP11) which induces the activation of caspase-1 (CASP1) and both these caspases increase the activation of pro-IL1B to mature IL1B which is involved in the inflammatory response (By similarity). Acts as a major regulator of postnatal neovascularization through regulation of endothelial nitric oxide synthase (NOS3)-related signaling (By similarity).

Pathways:
Alzheimer disease (map05010); Amyotrophic lateral sclerosis (map05014); Apoptosis (map04210); Lipid and atherosclerosis (map05417); MAPK signaling pathway (map04010); Non-alcoholic fatty liver disease (map04932); Parkinson disease (map05012); Pathways of neurodegeneration - multiple diseases (map05022); Prion disease (map05020); Protein processing in endoplasmic reticulum (map04141); Transcriptional misregulation in cancer (map05202)

Associated metabolites:
Hepcidin

Gene Ontology:
Biological process: response to starvation; regulation of transcription, DNA-dependent; sensory perception of sound; response to DNA damage stimulus; negative regulation of NF-kappaB transcription factor activity; negative regulation of transcription, DNA-dependent; positive regulation of transcription, DNA-dependent; negative regulation of transcription from RNA polymerase II promoter; intrinsic apoptotic signaling pathway in response to endoplasmic reticulum stress; cell cycle arrest; endoplasmic reticulum unfolded protein response; regulation of transcription from RNA polymerase II promoter; positive regulation of transcription from RNA polymerase II promoter; positive regulation of sequence-specific DNA binding transcription factor activity; cell redox homeostasis; positive regulation of intrinsic apoptotic signaling pathway; negative regulation of sequence-specific DNA binding transcription factor activity; negative regulation of fat cell differentiation; negative regulation of protein kinase B signaling cascade; positive regulation of neuron apoptotic process; negative regulation of myoblast differentiation; response to unfolded protein; negative regulation of interferon-gamma production; release of sequestered calcium ion into cytosol; Wnt receptor signaling pathway; proteasomal ubiquitin-dependent protein catabolic process; negative regulation of canonical Wnt receptor signaling pathway; response to endoplasmic reticulum stress; negative regulation of cold-induced thermogenesis; positive regulation of interleukin-8 production; establishment of protein localization to mitochondrion; regulation of autophagy; anterior/posterior axis specification; negative regulation of determination of dorsal identity; ATF6-mediated unfolded protein response; blood vessel maturation; ER overload response; intrinsic apoptotic signaling pathway in response to nitrosative stress; negative regulation of CREB transcription factor activity; negative regulation of interleukin-17 production; negative regulation of interleukin-4 production; negative regulation of RNA polymerase II regulatory region sequence-specific DNA binding; PERK-mediated unfolded protein response; positive regulation of endoplasmic reticulum stress-induced intrinsic apoptotic signaling pathway; positive regulation of transcription from RNA polymerase II promoter in response to endoplasmic reticulum stress; regulation of transcription from RNA polymerase II promoter in response to stress
Cellular component: cytosol; cytoplasm; nucleus; late endosome; chromatin; transcription factor complex; protein-DNA complex; CHOP-ATF3 complex; CHOP-ATF4 complex; CHOP-C/EBP complex
Molecular function: protein homodimerization activity; protein heterodimerization activity; DNA binding; sequence-specific DNA binding transcription factor activity; RNA polymerase II core promoter proximal region sequence-specific DNA binding; transcription factor binding; cAMP response element binding protein binding; DNA-binding transcription factor activity, RNA polymerase II-specific; DNA-binding transcription activator activity, RNA polymerase II-specific; transcription regulatory region sequence-specific DNA binding; transcription regulator inhibitor activity; leucine zipper domain binding

References:
PMID 15489334, PMID 16541075, PMID 16959974, PMID 1339368, PMID 8510758, PMID 7503811, PMID 14685163, PMID 15322075, PMID 15775988, PMID 17872950, PMID 17709599, PMID 18940792, PMID 19855386, PMID 20829347, PMID 20876114, PMID 22210905, PMID 22761832, PMID 29083303, PMID 33384352